MNXR195214: tryptophan 2,3-dioxygenase

Reaction: 1-methyl-L-tryptophan (MNXM1133002) + O2 (MNXM735438) = N-Formyl-methyl-L-kynurenine (MNXM1133082)
Mass and charge balanced.
Compounds:
- 1-methyl-L-tryptophan (MNXM1133002; chebi:192802), C12H14N2O2, charge 0, SMILES CN1C=C(C[C@H](N)C(=O)O)C2=C1C=CC=C2
- O2 (MNXM735438; chebi:15379), O2, charge 0, SMILES O=O
- N-Formyl-methyl-L-kynurenine (MNXM1133082; sabiorkM:32237), C12H14N2O4, charge 0, SMILES CN(C=O)C1=CC=CC=C1C(=O)C[C@H](N)C(=O)O
EC numbers: 1.13.11.11 (tryptophan 2,3-dioxygenase); 1.13.11.52 (indoleamine 2,3-dioxygenase)

The same reaction in each source database:
- SABIO-RK 15836: O2 + L-1-Methyltryptophan = N-Formyl-methyl-L-kynurenine
